Reaction: H2O + trans-2-Methyl-5-isopropylhexa-2,5-dienoyl-CoA <-> 3-Hydroxy-2,6-dimethyl-5-methylene-heptanoyl-CoA (SABIO-RK)